MNXR162424: reaction in the MetaNetX namespace

Reaction: pyruvate (MNXM23) + L-aspartate 4-semialdehyde (MNXM361) = (S)-2,3,4,5-tetrahydrodipicolinate (MNXM480) + H2O (WATER)
Not balanced or not checked.
Compounds:
- pyruvate (MNXM23; chebi:15361), C3H3O3, charge -1, SMILES CC(=O)C(=O)[O-]
- L-aspartate 4-semialdehyde (MNXM361; chebi:537519), C4H7NO3, charge 0, SMILES [NH3+][C@@H](CC=O)C(=O)[O-]
- (S)-2,3,4,5-tetrahydrodipicolinate (MNXM480; chebi:16845), C7H7NO4, charge -2, SMILES O=C([O-])C1=N[C@H](C(=O)[O-])CCC1
- H2O (WATER; mnx:WATER), H2O, charge 0, SMILES [H]O[H]

The same reaction in each source database:
- BiGG PYAS: H+ + H2O H2O + 2,3,4,5-Tetrahydrodipicolinate = L-Aspartate 4-semialdehyde + Pyruvate
